Data on one enzyme class from the literature (BRENDA)
Reaction: UDP-MurNAc-L-alanyl-gamma-D-glutamyl-L-lysyl(N6-L-alanyl)-D-alanyl-D-alanine + L-alanyl-tRNA = UDP-MurNAc-L-alanyl-gamma-D-glutamyl-L-lysyl(N6-L-alanyl-L-alanyl)-D-alanyl-D-alanine + tRNA

Substrates and products:
- no substrate: UDP-MurNAc-L-alanyl-gamma-D-glutamyl-L-lysyl-D-alanyl-D-alanine, i.e. lipid I. No addition of L-serine to alanyl-lipid I; Streptococcus pneumoniae, Streptococcus pneumoniae 159, Streptococcus pneumoniae Pn16 [De Pascale 2008]
- UDP-MurNAc-L-alanyl-gamma-D-glutamyl-L-lysyl(N6-L-alanyl)-D-alanyl-D-alanine + L-alanyl-tRNA -> UDP-MurNAc-L-alanyl-gamma-D-glutamyl-L-lysyl(N6-L-alanyl-L-alanyl)-D-alanyl-D-alanine + tRNA; Streptococcus pneumoniae, Streptococcus pneumoniae 159, Streptococcus pneumoniae Pn16 [De Pascale 2008]
- UDP-MurNAc-L-alanyl-gamma-D-glutamyl-L-lysyl(N6-L-alanyl)-D-alanyl-D-alanine + L-alanyl-tRNA -> UDP-MurNAc-L-alanyl-gamma-D-glutamyl-L-lysyl(N6-L-alanyl-L-alanyl)-D-alanyl-D-alanine + tRNA (i.e. N6-alanyl-lipid I); Streptococcus pneumoniae, Streptococcus pneumoniae 159, Streptococcus pneumoniae Pn16 [De Pascale 2008]
- UDP-MurNAc-L-alanyl-gamma-D-glutamyl-L-lysyl(N6-L-seryl)-D-alanyl-D-alanine + L-alanyl-tRNA -> UDP-MurNAc-L-alanyl-gamma-D-glutamyl-L-lysyl(N6-L-seryll-L-alanyl)-D-alanyl-D-alanine + tRNA; Streptococcus pneumoniae, Streptococcus pneumoniae 159, Streptococcus pneumoniae Pn16 [De Pascale 2008]
- UDP-MurNAc-L-alanyl-gamma-D-glutamyl-L-lysyl(N6-L-seryl)-D-alanyl-D-alanine + L-alanyl-tRNA -> UDP-MurNAc-L-alanyl-gamma-D-glutamyl-L-lysyl(N6-L-seryll-L-alanyl)-D-alanyl-D-alanine + tRNA (i.e. N6-seryl-lipid I); Streptococcus pneumoniae, Streptococcus pneumoniae 159, Streptococcus pneumoniae Pn16 [De Pascale 2008]

KM:
- 125 mM for UDP-MurNAc-L-alanyl-gamma-D-glutamyl-L-lysyl(N6-L-seryl)-D-alanyl-D-alanine (pH 6.8, 37°C); Streptococcus pneumoniae [De Pascale 2008]
- 146 mM for UDP-MurNAc-L-alanyl-gamma-D-glutamyl-L-lysyl(N6-L-seryl)-D-alanyl-D-alanine (pH 6.8, 37°C); Streptococcus pneumoniae [De Pascale 2008]
- 33.1 mM for UDP-MurNAc-L-alanyl-gamma-D-glutamyl-L-lysyl(N6-L-alanyl)-D-alanyl-D-alanine (pH 6.8, 37°C); Streptococcus pneumoniae [De Pascale 2008]
- 40 mM for UDP-MurNAc-L-alanyl-gamma-D-glutamyl-L-lysyl(N6-L-alanyl)-D-alanyl-D-alanine (pH 6.8, 37°C); Streptococcus pneumoniae [De Pascale 2008]

kcat:
- 0.02 s-1 for UDP-MurNAc-L-alanyl-gamma-D-glutamyl-L-lysyl(N6-L-seryl)-D-alanyl-D-alanine (pH 6.8, 37°C); Streptococcus pneumoniae [De Pascale 2008]
- 0.06 s-1 for UDP-MurNAc-L-alanyl-gamma-D-glutamyl-L-lysyl(N6-L-alanyl)-D-alanyl-D-alanine (pH 6.8, 37°C); Streptococcus pneumoniae [De Pascale 2008]
- 0.07 s-1 for UDP-MurNAc-L-alanyl-gamma-D-glutamyl-L-lysyl(N6-L-alanyl)-D-alanyl-D-alanine (pH 6.8, 37°C); Streptococcus pneumoniae [De Pascale 2008]

kcat/KM:
- 0.112 mM-1 s-1 for UDP-MurNAc-L-alanyl-gamma-D-glutamyl-L-lysyl(N6-L-seryl)-D-alanyl-D-alanine (pH 6.8, 37°C); Streptococcus pneumoniae [De Pascale 2008]
- 0.138 mM-1 s-1 for UDP-MurNAc-L-alanyl-gamma-D-glutamyl-L-lysyl(N6-L-seryl)-D-alanyl-D-alanine (pH 6.8, 37°C); Streptococcus pneumoniae [De Pascale 2008]
- 1.579 mM-1 s-1 for UDP-MurNAc-L-alanyl-gamma-D-glutamyl-L-lysyl(N6-L-alanyl)-D-alanyl-D-alanine (pH 6.8, 37°C); Streptococcus pneumoniae [De Pascale 2008]
- 2.186 mM-1 s-1 for UDP-MurNAc-L-alanyl-gamma-D-glutamyl-L-lysyl(N6-L-alanyl)-D-alanyl-D-alanine (pH 6.8, 37°C); Streptococcus pneumoniae [De Pascale 2008]

Specific activity:
- 0.7 µmol/min/mg (substrate UDP-MurNAc-L-alanyl-gamma-D-glutamyl-L-lysyl(N6-L-seryl)-D-alanyl-D-alanine, pH 6.8, 37°C); Streptococcus pneumoniae [De Pascale 2008]
- 0.9 µmol/min/mg (substrate UDP-MurNAc-L-alanyl-gamma-D-glutamyl-L-lysyl(N6-L-seryl)-D-alanyl-D-alanine, pH 6.8, 37°C); Streptococcus pneumoniae [De Pascale 2008]
- 11 µmol/min/mg (substrate UDP-MurNAc-L-alanyl-gamma-D-glutamyl-L-lysyl(N6-L-alanyl)-D-alanyl-D-alanine, pH 6.8, 37°C); Streptococcus pneumoniae [De Pascale 2008]
- 8.7 µmol/min/mg (substrate UDP-MurNAc-L-alanyl-gamma-D-glutamyl-L-lysyl(N6-L-alanyl)-D-alanyl-D-alanine, pH 6.8, 37°C); Streptococcus pneumoniae [De Pascale 2008]

Function:
- physiological function (enzyme is involved in formation of branched peptidoglycan peptide cross-bridges L-Ala-L-Ala or L-Ser-L-Ala in Streptococcus pneumoniae); Streptococcus pneumoniae [De Pascale 2008]
- physiological function (selective inactivation of the murN gene causes production of an unusual peptidoglycan that contains only single amino acid residues in the muropeptide branches); Streptococcus pneumoniae [Filipe 2000]

Cloning:
- expression in Escherichia coli; Streptococcus pneumoniae [De Pascale 2008]

Enzyme: EC 2.3.2.B2: alanyl-lipid II:alanine alanyl transferase.
Class: Transferases > Acyltransferases > Aminoacyltransferases
Synonyms: lipid II-Ala:alanyl-tRNA ligase, MurN
Protein:
- penicillin-resistant strain; Streptococcus pneumoniae 159 [De Pascale 2008]
- penicillin-resistant strain; penicillin-sensitive strain; Streptococcus pneumoniae [De Pascale 2008]
- penicillin-sensitive strain; Streptococcus pneumoniae Pn16 [De Pascale 2008]
- murN (Q9L445) (penicillin-resistant strain); Streptococcus pneumoniae, Streptococcus pneumoniae Pen6 [Filipe 2000]
Names used:
- lipid II-Ala:alanyl-tRNA ligase; Streptococcus pneumoniae [De Pascale 2008]
- MurN; Streptococcus pneumoniae [De Pascale 2008]

References:
[Filipe 2000] Filipe, s.R.; Pinho, M.G.; Tomasz, A. Characterization of the murMN operon involved in the synthesis of branched peptidoglycan peptides in Streptococcus pneumoniae (2000), J. Biol. Chem., 275, 27768-27774.
[De Pascale 2008] De Pascale, G.; Lloyd, A.J.; Schouten, J.A.; Gilbey, a.M.; Roper, D.I.; Dowson, C.G.; Bugg, T.D.H. Kinetic characterization of lipid II-Ala:alanyl-tRNA ligase (MurN) from Streptococcus pneumoniae using semisynthetic aminoacyl-lipid II substrates (2008), J. Biol. Chem., 283, 34751-34759.